# TMX4
Organism: Homo sapiens
Identifier: Q9H1E5
Protein name: Thioredoxin-related transmembrane protein 4

Regulation collected from pathway and interaction resources:
1. AR (Androgen receptor) regulates transcription of TMX4 [HTRIdb; PMID 20610535]
2. FOXP3 (Forkhead box protein P3) regulates transcription of TMX4 [HTRIdb; PMID 20554955]

Intercellular roles and location: cell surface, extracellular, intracellular, plasma membrane transmembrane, transmembrane, transmembrane predicted